mocetinostat
organism not stated, Comparative Toxicogenomics Database, MeSH C523184

Effects on cell and tissue processes:
- mocetinostat results in decreased histone deacetylase activity (PMID 21650221)
